Text mining of the figure suggests these Homo sapiens genes: RET, PTEN, SRC, GRB2, MTOR, BRAF
Text mining of the figure suggests these Mus musculus genes: Ret, Pten, Src, Grb2, Mtor, ras, Braf

Caption: Proposed model for multiple-target inhibitory action in TT cells. This figure schematically shows the tyrosine kinase receptors, such as RET, VEGFR2, and some of their downstream effectors. The two most important oncogenic signalling pathways are PI3K/Akt/mTOR and Ras/Raf/MEK/ERK. Activation of these pathways may transduce different transcription factors and induce tumour cell proliferation, survival and migration, with subsequent tumour growth, lymphangiogenesis/angiogenesis, and metastasis. RAF265, SB590885 and ZSTK474 kinase inhibitors and their targets are shown too. Pathway map modified from SABiosciences.
Paper: Synergistic antitumour activity of RAF265 and ZSTK474 on human TT medullary thyroid cancer cells. Loris Bertazza, et al. J Cell Mol Med. 2015 Sep;19(9):2244-2252. PMC4568928, F1
Pathway figure: Proposed model for multiple-target inhibitory action in TT cells
